STARD13 inactivates RhoA at focal adhesions to restrain stress fiber assembly (Human)
Organism: Homo sapiens
Type: Gene Ontology causal activity model
Gene products: RHOA, STARD13

Steps, upstream to downstream:
1. GTPase activator activity, enabled by STARD13 [direct assay: PMID 12531887]
   input: RHOA [PMID 16217026]
   occurs in: focal adhesion [PMID 19250640]
   part of: negative regulation of stress fiber assembly [PMID 12531887]
   directly negatively regulates (-) step 2 (RHOA G protein activity) [direct assay: PMID 16217026]
2. G protein activity, enabled by RHOA [direct assay: PMID 23940119]
   occurs in: focal adhesion [PMID 21423176]
   part of: stress fiber assembly [PMID 19782033]